MNXR121498: reaction in the MetaNetX namespace

Reaction: NADH + 3-carboxy-7-(methylsulfanyl)-2-oxoheptanoate + 3 H(+) = 3-(4'-Methylthio)butylmalic acid + NAD(+)
Mass and charge balanced.
Compounds:
- NADH (MNXM10; chebi:57945), C21H27N7O14P2, charge -2, SMILES NC(=O)C1=CN([C@@H]2O[C@H](COP(=O)([O-])OP(=O)([O-])OC[C@H]3O[C@@H](N4C=NC5=C4N=CN=C5N)[C@H](O)[C@@H]3O)[C@@H](O)[C@H]2O)C=CC1
- 3-carboxy-7-(methylsulfanyl)-2-oxoheptanoate (MNXM164246; metacycM:CPD-19490), C9H12O5S, charge -2, SMILES CSCCCCC(C(=O)[O-])C(=O)C(=O)[O-]
- H(+) (MNXM1; mnx:PROTON), H, charge 1, SMILES [H+]
- 3-(4'-Methylthio)butylmalic acid (MNXM5505; chebi:80967), C9H16O5S, charge 0, SMILES CSCCCCC(C(=O)O)C(O)C(=O)O
- NAD(+) (MNXM8; chebi:57540), C21H26N7O14P2, charge -1, SMILES NC(=O)C1=CC=C[N+]([C@@H]2O[C@H](COP(=O)([O-])OP(=O)([O-])OC[C@H]3O[C@@H](N4C=NC5=C4N=CN=C5N)[C@H](O)[C@@H]3O)[C@@H](O)[C@H]2O)=C1

The same reaction in each source database:
- MetaCyc RXN-18206: 3-[(4'-methylsulfanyl)butyl]malate + NAD+ <=> 3-carboxy-7-(methylsulfanyl)-2-oxoheptanoate + NADH + H+
- ModelSEED rxn45159: NAD + 3-(4'-Methylthio)butylmalate = NADH + H+ + 3-carboxy-7-(methylsulfanyl)-2-oxoheptanoate
